Organism: Arabidopsis thaliana
Source: PlantGSEA

Genes (42):
- ADH1 (alcohol dehydrogenase 1)
- APR3 (APS reductase 3)
- ASN2 (asparagine synthetase 2)
- AT1G05240 (Peroxidase superfamily protein)
- AT1G05250 (Peroxidase superfamily protein)
- AT1G07590 (Tetratricopeptide repeat (TPR)-like superfamily protein)
- AT1G09310 (plant/protein (Protein of unknown function, DUF538))
- AT1G30540 (Actin-like ATPase superfamily protein)
- AT1G54010 (GDSL-like Lipase/Acylhydrolase superfamily protein)
- AT2G05510 (Glycine-rich protein family)
- AT3G03270 (Adenine nucleotide alpha hydrolases-like superfamily protein)
- AT3G24240 (Leucine-rich repeat receptor-like protein kinase family protein)
- AT3G54040 (PAR1 protein)
- AT4G15740 (Calcium-dependent lipid-binding (CaLB domain) family protein)
- AT4G39675 (uncharacterized protein)
- AT5G17820 (Peroxidase superfamily protein)
- AT5G26280 (TRAF-like family protein)
- AT5G38360 (alpha/beta-Hydrolases superfamily protein)
- AT5G64100 (Peroxidase superfamily protein)
- CA1 (carbonic anhydrase 1)
- CCS (copper chaperone for SOD1)
- CRB (chloroplast RNA binding protein)
- CSD1 (copper/zinc superoxide dismutase 1)
- CSD2 (copper/zinc superoxide dismutase 2)
- CYCP4;2 (CYCLIN P4;2)
- DI21 (drought-induced 21)
- FD1 (ferredoxin 1)
- GAMMA-TIP (gamma tonoplast intrinsic protein)
- GLL22 (GDSL-like Lipase/Acylhydrolase superfamily protein)
- GSTU20 (glutathione S-transferase TAU 20)
- HB1 (hemoglobin 1)
- MAP18 (microtubule-associated protein 18)
- MLP423 (MLP-like protein 423)
- MT1A (metallothionein 1A)
- NIA1 (nitrate reductase 1)
- PIP2B (plasma membrane intrinsic protein 2)
- PRXQ (Thioredoxin superfamily protein)
- PUM7 (pumilio 7)
- PYK10 (Glycosyl hydrolase superfamily protein)
- ROC4 (rotamase CYP 4)
- SAG21 (senescence-associated gene 21)
- XTH7 (xyloglucan endotransglucosylase/hydrolase 7)

Gene list: ABERCROMBIE_GO_ARSENIC-TREATED_UP
Gene ontology based on molecular function for induced genes of arsenic-treated Arabidopsis thaliana Columbia plants (Table1 PubmedID:18684332)
Collection: Literature
